3,3'-diindolylmethane (cpd26646) in ModelSEED biochemistry

formula C17H14N2, charge 0, mass 246.0; SMILES c1ccc2c(Cc3c[nH]c4ccccc34)c[nH]c2c1; InChIKey VFTRKSBEFQDZKX-UHFFFAOYSA-N

Synonyms: 3,3'-di(indol-3-yl)methane

MetaCyc CPDQT-424

Formed in:
- 2 indole-3-carbinol <=> H2O + Formaldehyde + 3,3'-diindolylmethane (rxn41489)
Consumed in:
- 3,3'-diindolylmethane => 2 indole-3-carbinol (rxn27077)